Drug: Mipasetamab uzoptirine (USAN/INN)
KEGG drug D12280

## Properties
* Type: Antibody-drug conjugate

## Efficacy
* Antineoplastic

## Targets
* AXL

## Classification
* Target-based classification of drugs > Protein kinases > Receptor tyrosine kinases (RTK) > AXL family > AXL

## Cross-references
* CAS: 2304799-73-1
* PubChem: 497620693
